Miscellaneous in Homo sapiens
Subsystem of Human-GEM, a genome-scale metabolic model of Homo sapiens. It holds 80 reactions and 104 genes.

1. carbonate hydro-lyase (carbon-dioxide-forming), EC 4.2.1.1
   CO2 + H2O ⇌ H+ + HCO3-  (extracellular)
   Genes: CA12 or CA2 or CA9 or CA14 or CA6 or CA4
   Evidence: PMID 10938543, 11493685, 12713833, 12747791, 14640555, 17259996, 17504134, 17826101, 7011879, 7672338

2. carbonate hydro-lyase (carbon-dioxide-forming), EC 4.2.1.1
   CO2 + H2O ⇌ H+ + HCO3-  (cytosol)
   Genes: CA2 or CA1 or CA3 or CA7 or CA13

3. methanol:hydrogen-peroxide oxidoreductase, EC 1.11.1.6, 1.11.1.7
   H2O2 + methanol → formaldehyde + 2 H2O  (cytosol)
   Genes: PRDX6 or EPX or CAT or PXDN or LPO
   Evidence: PMID 12054464

4. methanol:NAD+ oxidoreductase, EC 1.1.1.244
   methanol + NAD+ → formaldehyde + H+ + NADH  (cytosol)
   Genes: ADHFE1 or ADH6 or ADH1A or ADH7 or ADH1B or ADH5 or ADH4 or ADH1C

5. NH4+ to H+ conversion
   NH4+ ⇌ H+ + NH3  (cytosol)

6. NH4+ to H+ conversion
   NH4+ ⇌ H+ + NH3  (extracellular)

7. Triphosphate phosphohydrolase, EC 3.6.1.25
   H2O + triphosphate → H+ + Pi + PPi  (cytosol)
   Genes: PRUNE1
   Evidence: PMID 11278456

8. diphosphate phosphohydrolase, EC 3.6.1.1
   H2O + PPi → H+ + 2 Pi  (nucleus)
   Genes: LHPP or PPA2 or PPA1

9. Triphosphate phosphohydrolase, EC 3.6.1.25
   H2O + triphosphate → H+ + Pi + PPi  (mitochondria)

10. peroxidase (methanol), EC 1.11.1.7, 1.11.1.8, 1.11.2.2
   H2O2 + methanol → formaldehyde + 2 H2O  (lysosome)
   Genes: MPO or PRDX6 or EPX or LPO

11. Ferredoxin:NADP+ oxidoreductase, EC 1.18.1.2
   H+ + NADP+ + 2 reduced ferredoxin ⇌ NADPH + 2 oxidized ferredoxin  (mitochondria)
   Genes: FDXR

12. NADPH:ubiquinone reductase, EC 1.6.5.2
   H+ + NADPH + ubiquinone → NADP+ + ubiquinol  (cytosol)
   Genes: TXNRD1 or CBR1 or NQO1
   Evidence: PMID 12435734, 7005231, 8577704, 8999974, 16569397

13. NADH:ubiquinone reductase, EC 1.6.5.2
   H+ + NADH + ubiquinone → NAD+ + ubiquinol  (cytosol)
   Genes: TXNRD1 or NQO1
   Evidence: PMID 12435734, 8577704, 8999974, 9271353

14. stearoyl-CoA desaturase (palmitoyl-CoA), EC 1.14.19.1
   2 ferrocytochrome B5 + 2 H+ + O2 + palmitoyl-CoA → 2 ferricytochrome B5 + 2 H2O + palmitoleoyl-CoA  (cytosol)
   Genes: SCD or SCD5
   Evidence: PMID 15907797, 17530838, 18286258

15. stearoyl-CoA desaturase (stearoyl-CoA), EC 1.14.19.1
   2 ferrocytochrome B5 + 2 H+ + O2 + stearoyl-CoA → 2 ferricytochrome B5 + 2 H2O + oleoyl-CoA  (cytosol)
   Genes: SCD or SCD5
   Evidence: PMID 15907797, 17530838, 18286258

16. alkaline phosphatase (6-[(1S,2R)-1,2-dihydroxy-3-triphosphooxypropyl]-7,8-dihydropterin), EC 3.1.3.1
   6-[(1S,2R)-1,2-dihydroxy-3-triphosphooxypropyl]-7,8-dihydropterin + 3 H2O → dihydroneopterin + 2 H+ + 3 Pi  (extracellular)
   Genes: ALPL
   Evidence: PMID 1730777

17. 3, 4-Dihydroxymandelaldehyde:NAD+ Oxidoreductase Tyrosine Metabolism, EC 1.2.1.5
   3,4-dihydroxymandelaldehyde + H2O + NAD+ → 3,4-dihydroxymandelate + 2 H+ + NADH  (mitochondria)
   Genes: ALDH3B1 or ALDH3A1 or ALDH3B2 or ALDH1A3
   Evidence: PMID 10424772, 11958479, 3466164

18. 3, 4-Dihydroxymandelaldehyde:NADP+ Oxidoreductase Tyrosine Metabolism, EC 1.2.1.5
   3,4-dihydroxymandelaldehyde + H2O + NADP+ → 3,4-dihydroxymandelate + 2 H+ + NADPH  (mitochondria)
   Genes: ALDH3B1 or ALDH3A1 or ALDH3B2
   Evidence: PMID 11790142, 12604221

19. 3-Methoxy-4-Hydroxyphenylacetaldehyde:NAD+ Oxidoreductase Tyrosine Metabolism, EC 1.2.1.5
   3-methoxy-4-hydroxyphenylacetaldehyde + H2O + NAD+ → 2 H+ + homovanillate + NADH  (mitochondria)
   Genes: ALDH3B1 or ALDH3A1 or ALDH3B2 or ALDH1A3
   Evidence: PMID 17379813, 18621017

20. 3-Methoxy-4-Hydroxyphenylacetaldehyde:NADP+ Oxidoreductase Tyrosine Metabolism, EC 1.2.1.5
   3-methoxy-4-hydroxyphenylacetaldehyde + H2O + NADP+ → 2 H+ + homovanillate + NADPH  (mitochondria)
   Genes: ALDH3B1 or ALDH3A1 or ALDH3B2
   Evidence: PMID 1898068

21. 3-Methoxy-4-Hydroxyphenylglycolaldehyde:NAD+ Oxidoreductase Tyrosine Metabolism, EC 1.2.1.5
   3-methoxy-4-hydroxyphenylglycolaldehyde + H2O + NAD+ → 2 H+ + NADH + vanillylmandelate  (mitochondria)
   Genes: ALDH3B1 or ALDH3A1 or ALDH3B2 or ALDH1A3
   Evidence: PMID 17379813, 18621017

22. 3-Methoxy-4-Hydroxyphenylglycolaldehyde:NADP+ Oxidoreductase Tyrosine Metabolism, EC 1.2.1.5
   3-methoxy-4-hydroxyphenylglycolaldehyde + H2O + NADP+ → 2 H+ + NADPH + vanillylmandelate  (mitochondria)
   Genes: ALDH3B1 or ALDH3A1 or ALDH3B2
   Evidence: PMID 17379813, 18621017

23. Uroporphyrinogen I Carboxy-Lyase, EC 4.1.1.37
   4 H+ + uroporphyrinogen I → 4 CO2 + coproporphyrinogen I  (extracellular)
   Genes: UROD
   Evidence: PMID 17360334

24. Sterol O-Acyltransferase, EC 2.3.1.26
   (2E)-hexadecenoyl-CoA + cholesterol → cholesterol-ester-palmn + CoA  (endoplasmic reticulum)
   Genes: SOAT1 or SOAT2
   Evidence: PMID 2760547, 7822296, 9242919

25. Glycerol-3-Phosphate 1-O-Acyltransferase, EC 2.3.1.15
   (2E)-hexadecenoyl-CoA + sn-glycerol-3-phosphate → 1-acylglycerol-3P-palmn + CoA  (cytosol)
   Genes: GPAT3 or GPAT4
   Evidence: PMID 12573444, 17170135, 17389595

26. galactosidase beta (GM1), EC 3.2.1.23
   GM1 + H2O → galactose + GM2  (extracellular)
   Genes: GLB1
   Evidence: PMID 12133002, 4475632, 5810070

27. 2-Deoxyuridine 5-Diphosphate:Oxidized-Thioredoxin 2-Oxidoreductase, EC 1.17.4.1
   dADP + H2O + oxidized thioredoxin → ADP + thioredoxin  (mitochondria)
   Genes: (RRM2B and TXN2 and RRM1 and RRM2) or (RRM2B and TXN and RRM1 and RRM2)
   Evidence: PMID 5553404, 5671058

28. 2-Deoxyuridine 5-Diphosphate:Oxidized-Thioredoxin 2-Oxidoreductase, EC 1.17.4.1
   dGDP + H2O + oxidized thioredoxin → GDP + thioredoxin  (mitochondria)
   Genes: (RRM2B and TXN2 and RRM1 and RRM2) or (RRM2B and TXN and RRM1 and RRM2)
   Evidence: PMID 5553404, 5671058

29. long-chain-acyl-CoA dehydrogenase, EC 2.3.1.86
   gamma-linolenoyl-CoA + 4 H+ + 2 malonyl-CoA + 2 NADPH + 2 O2 → 4 CO2 + 2 CoA + dihomo-gamma-linolenoyl-CoA + 2 H2O + 2 NADP+  (endoplasmic reticulum)

30. Dihydrolipoyl Dehydrogenase, EC 1.8.1.4
   H+ + H2O2 + thiocyanate ⇌ H2O + hypothiocyanite  (extracellular)
   Genes: LPO
   Evidence: PMID 11013238, 9665099

31. Dihydrolipoyl Dehydrogenase, EC 1.8.1.4
   H+ + H2O2 + thiocyanate ⇌ H2O + hypothiocyanite  (lysosome)
   Genes: MPO or PRDX6
   Evidence: PMID 11013238, 9665099

32. angiotensin I converting enzyme (beta-casomorphin), EC 3.4.17.23
   beta-casomorphin + H2O ⇌ beta-casomorphin (1-6) + isoleucine  (extracellular)
   Genes: ACE2
   Evidence: PMID 10969042, 11815627

33. angiotensin I converting enzyme (neocasomorphin), EC 3.4.17.23
   H2O + neocasomorphin ⇌ isoleucine + neocasomorphin (1-5)  (extracellular)
   Genes: ACE2
   Evidence: PMID 10969042, 11815627

34. angiotensin I converting enzyme (apelin-13), EC 3.4.17.23
   apelin-13 + H2O ⇌ apelin-(1-12) + phenylalanine  (extracellular)
   Genes: ACE2
   Evidence: PMID 10969042, 11384769, 11815627

35. Chymase, EC 3.4.21.39
   2 H2O + kinetensin ⇌ kinetensin 1-7 + leucine + phenylalanine  (extracellular)
   Genes: CMA1
   Evidence: PMID 1800960

36. Carboxypeptidase A, EC 3.4.17.1
   H2O + kinetensin ⇌ kinetensin 1-8 + leucine  (extracellular)
   Genes: CPA1 or CPA2 or CPA5 or CPA6
   Evidence: PMID 1800960

37. Carboxypeptidase A, EC 3.4.17.1
   H2O + neuromedin N ⇌ leucine + neuromedin N(1-4)  (extracellular)
   Genes: CPA1 or CPA2 or CPA5 or CPA6
   Evidence: PMID 1309362

38. Peroxidase, EC 1.11.1.7
   3 H2O2 + 2 cyanosulfurous acid anion → 6 H+ + 2 H2O + 2 sulfite + 2 Cyanate  (cytosol)
   Genes: TPO or PRDX6
   Evidence: PMID 11013238

39. Peroxidase, EC 1.11.1.7
   3 H2O2 + 2 cyanosulfurous acid anion → 6 H+ + 2 H2O + 2 sulfite + 2 Cyanate  (extracellular)
   Genes: LPO
   Evidence: PMID 11013238

40. Peroxidase, EC 1.11.1.7
   3 H2O2 + 2 cyanosulfurous acid anion → 6 H+ + 2 H2O + 2 sulfite + 2 Cyanate  (lysosome)
   Genes: MPO or PRDX6
   Evidence: PMID 11013238

41. Peroxidase, EC 1.11.1.7
   3 H2O2 + 2 cyanosulfurous acid anion → 6 H+ + 2 H2O + 2 sulfite + 2 Cyanate  (nucleus)
   Genes: MPO
   Evidence: PMID 11013238

42. Neurolysin, EC 3.4.24.16
   H2O + neurotensin ⇌ neurotensin 1-10 + neurotensin 11-13  (mitochondria)
   Genes: NLN
   Evidence: PMID 11284698, 8869556, 9257187

43. Thimet Oligopeptidase, EC 3.4.24.15
   2 H2O + Dynorphin B ⇌ dynorphin A-(1-5) + Dynorphin B (10-13) + Dynorphin B (6-9)  (cytosol)
   Evidence: PMID 11284698, 8373360

44. 2',3'-Cyclic-Nucleotide 3'-Phosphodiesterase, EC 3.1.4.37
   2,3-cyclic-UMP + H2O ⇌ 3-UMP + H+  (extracellular)
   Genes: CNP
   Evidence: PMID 12225906

45. Steroid 21-Monooxygenase, EC 1.14.14.16
   allopregnanolone + H+ + NADH + O2 → 21-hydroxyallopregnanolone + H2O + NAD+  (endoplasmic reticulum)
   Genes: CYP21A2
   Evidence: PMID 12376740

46. 8-Dehydrocholesterol hydroxylation, EC 1.14.15.15
   H+ + NADH + O2 + 8-Dehydrocholesterol → H2O + NAD+ + 27Alpha-Hydroxy-8-Dehydrocholesterol  (cytosol)
   Evidence: PMID 11254748, 12581873

47. cytochrome P450 (8-Dehydrocholesterol), EC 1.14.15.15
   H+ + NADH + O2 + 8-Dehydrocholesterol → H2O + NAD+ + 27Alpha-Hydroxy-8-Dehydrocholesterol  (mitochondria)
   Genes: CYP27A1
   Evidence: PMID 11254748, 12581873

48. Tripeptidyl-Peptidase I, EC 3.4.14.9
   H2O + neuromedin B ⇌ neuromedin B(1-3) + neuromedin B(4-10)  (lysosome)
   Genes: TPP1
   Evidence: PMID 12038963

49. Glucuronosyltransferase, EC 2.4.1.17
   3-carboxy-alpha-chromanol + UDP-glucuronate → alpha-CEHC-glucuronide + UDP  (endoplasmic reticulum)
   Genes: UGT2B10 or UGT2B28 or UGT2B4 or UGT1A6 or UGT2B7 or UGT2B15 or UGT2B17 or UGT2B11 or UGT1A5 or UGT1A9 or UGT1A1 or UGT1A10 or UGT1A3 or UGT1A7 or UGT1A4
   Evidence: PMID 10191290

50. Glucuronosyltransferase, EC 2.4.1.17
   gamma-carboxyethyl-hydroxychroman + UDP-glucuronate → gamma-CEHC-glucuronide + UDP  (endoplasmic reticulum)
   Genes: UGT2B10 or UGT2B28 or UGT2B4 or UGT1A6 or UGT2B7 or UGT2B15 or UGT2B17 or UGT2B11 or UGT1A5 or UGT1A9 or UGT1A1 or UGT1A10 or UGT1A3 or UGT1A7 or UGT1A4
   Evidence: PMID 10191290

51. glutathione transferase (5-Ht-Moduline), EC 2.5.1.18
   H2O + 5-Ht-Moduline ⇌ L-Leucyl-L-Serine + L-Alanyl-L-Leucine  (cytosol)
   Evidence: PMID 10440096

52. Peptidyl-Dipeptidase A, EC 3.4.15.1
   H2O + N-acetyl-seryl-aspartyl-lysyl-proline ⇌ lysyl-proline + N-acetyl-seryl-aspartate  (extracellular)
   Genes: ACE2 or ACE
   Evidence: PMID 11244003

53. Quinine 3-Monooxygenase, EC 1.14.14.55
   H+ + NADPH + O2 + Diazepam → formaldehyde + H2O + NADP+ + Nordazepam  (cytosol)
   Evidence: PMID 9586962

54. Quinine 3-Monooxygenase, EC 1.14.14.55
   H+ + NADPH + O2 + Diazepam → formaldehyde + H2O + NADP+ + Nordazepam  (endoplasmic reticulum)
   Genes: CYP3A4
   Evidence: PMID 9586962

55. Peroxidase, EC 1.11.1.7
   chloride + H+ + H2O2 ⇌ H2O + hypochlorite  (extracellular)
   Genes: LPO
   Evidence: PMID 10753880

56. Peroxidase, EC 1.11.1.7
   H+ + hypochlorite + nitrite ⇌ H2O + nitryl-chloride  (extracellular)
   Genes: LPO
   Evidence: PMID 9450756

57. Peroxidase, EC 1.11.1.7
   chloride + H+ + H2O2 ⇌ H2O + hypochlorite  (lysosome)
   Genes: MPO or PRDX6
   Evidence: PMID 10753880

58. Peroxidase, EC 1.11.1.7
   H+ + hypochlorite + nitrite ⇌ H2O + nitryl-chloride  (lysosome)
   Genes: MPO or PRDX6
   Evidence: PMID 9450756

59. Peroxidase, EC 1.11.1.7
   chloride + H+ + H2O2 ⇌ H2O + hypochlorite  (nucleus)
   Genes: MPO
   Evidence: PMID 10753880

60. Peroxidase, EC 1.11.1.7
   H+ + hypochlorite + nitrite ⇌ H2O + nitryl-chloride  (nucleus)
   Genes: MPO
   Evidence: PMID 9450756

61. Beta-Glucuronidase, EC 3.2.1.31
   gamma-CEHC-glucuronide + H2O ⇌ gamma-carboxyethyl-hydroxychroman + glucuronate + H+  (extracellular)
   Genes: KL
   Evidence: PMID 10191290

62. Beta-Glucuronidase, EC 3.2.1.31
   alpha-CEHC-glucuronide + H2O ⇌ 3-carboxy-alpha-chromanol + glucuronate + H+  (extracellular)
   Genes: KL
   Evidence: PMID 10191290, 10690708, 11087858, 11818531

63. Beta-Glucuronidase, EC 3.2.1.31
   gamma-CEHC-glucuronide + H2O ⇌ gamma-carboxyethyl-hydroxychroman + glucuronate + H+  (lysosome)
   Genes: GUSB
   Evidence: PMID 10191290

64. Beta-Glucuronidase, EC 3.2.1.31
   alpha-CEHC-glucuronide + H2O ⇌ 3-carboxy-alpha-chromanol + glucuronate + H+  (lysosome)
   Genes: GUSB
   Evidence: PMID 10191290, 10690708, 11087858, 11818531

65. Glucuronosyltransferase, EC 2.4.1.17
   UDP-glucuronate + 2-Hydroxyamino-3,8-Dimethylimidazo[4,5-F]Quinoxaline → H+ + UDP + 2-Hydroxyamino-Meiqx-N2-(Beta-1-Glucosiduronyl)-2-Hydroxyamino-3,8-Dimethylimidazo[4,5-F]Quinoxaline  (cytosol)
   Genes: UGT1A1
   Evidence: PMID 10537291

66. Glucuronosyltransferase, EC 2.4.1.17
   UDP-glucuronate + 2-Hydroxyamino-3,8-Dimethylimidazo[4,5-F]Quinoxaline → H+ + UDP + 2-Hydroxyamino-Meiqx-N2-(Beta-1-Glucosiduronyl)-2-Hydroxyamino-3,8-Dimethylimidazo[4,5-F]Quinoxaline  (endoplasmic reticulum)
   Genes: UGT2B10 or UGT2B28 or UGT2B4 or UGT1A6 or UGT2B7 or UGT2B15 or UGT2B17 or UGT2B11 or UGT1A5 or UGT1A9 or UGT1A1 or UGT1A10 or UGT1A3 or UGT1A7 or UGT1A4
   Evidence: PMID 10537291

67. DHA to 10-peroxy-docosahexaenoate conversion
   3 DHA + 5 H+ + 5 O2- → 3 10-peroxy-docosahexaenoate + 4 H2O  (cytosol)
   Evidence: PMID 10694406

68. 3-(methylthio)propionate methanethiol-lyase
   3-(methylthio)propionic acid ⇌ Acrylate + Methanethiol  (cytosol)
   Evidence: PMID 479166

69. P-Cresol Sulfate Formation from P-Cresol, EC 2.8.2.1
   PAPS + P-Cresol → PAP + P-Cresol Sulfate  (cytosol)
   Genes: SULT1A1
   Evidence: PMID 19667173, 22306194

70. Indoxyl Formation from Indole, EC 1.14.14.1
   NADPH + O2 + Indole → H2O + NADP+ + Indoxyl  (cytosol)
   Genes: CYP2E1
   Evidence: PMID 11808865, 12064372, 21343587

71. Indoxyl Sulfate Formation from Indoxyl, EC 2.8.2.1
   PAPS + Indoxyl → PAP + Indoxyl Sulfate  (cytosol)
   Genes: SULT1A1
   Evidence: PMID 11808865, 12064372, 21343587

72. Band Membrane Protein-Methyltransferase
   SAM + Band Membrane Protein (Universal, Erythrocyte --> 2.1,3,4.1) ⇌ H+ + SAH + Band Membrane Protein (Methylated, Universal, Erythrocyte -> 2.1,3,4.1)  (cytosol)
   Evidence: PMID 21749716

73. Oxaloacetate Decarboxylase, EC 4.1.1.112
   H+ + OAA → CO2 + pyruvate  (cytosol)
   Genes: FAHD1
   Evidence: PMID 25575590

74. Transport of De-Fuc Form of Pa6, Lysosomal
   de-Fuc form of PA6 (wo peptide linkage) [cytosol] ⇌ de-Fuc form of PA6 (wo peptide linkage) [lysosome]

75. oxidized dithiothreitol to dithiothreitol conversion
   oxidized dithiothreitol + 3-hydroxy-2-methyl-3-phytyl-2,3-dihydronaphthoquinone → dithiothreitol + 2,3-epoxy-2,3-dihydro-2-methyl-3-phytyl-1,4-naphthoquinone  (cytosol)

76. oxaloacetate decarboxylase, EC 4.1.1.112
   H+ + OAA → CO2 + pyruvate  (mitochondria)
   Genes: FAHD1
   Evidence: PMID 25575590

77. malate synthase (glyoxalate), EC 2.3.3.9
   acetyl-CoA + glyoxalate + H2O → CoA + H+ + malate  (mitochondria)
   Genes: CLYBL
   Evidence: PMID 24334609

78. FADH2:oxygen oxidoreductase
   FADH2 + O2 → FAD + H2O2  (peroxisome)
   Genes: ACOX1 or ACOX2 or ACOX3 or DAO or DDO or NOS2 or PAOX or PIPOX or XDH
   Evidence: PMID 30378035

79. Reduction of alpha-tocopheryl quinone by Complex III, EC 7.1.1.8
   alpha-tocopheryl quinone [cytosol] + 2 ferricytochrome C [mitochondria] + 2 H+ [mitochondria] + 2 ubiquinol [mitochondria] → alpha-tocopheryl hydroquinone [cytosol] + 2 ferrocytochrome C [mitochondria] + 4 H+ [inner mitochondria] + 2 ubiquinone [mitochondria]
   Genes: UQCRC1 and UQCR11 and UQCRC2 and UQCRB and UQCRQ and UQCRFS1 and UQCRH and CYC1 and UQCR10 and MT-CYB
   Evidence: PMID 16569397

80. Reduction of alpha-tocopheryl quinone by NADH in cytosol, EC 1.6.5.2
   alpha-tocopheryl quinone + H+ + NADH → alpha-tocopheryl hydroquinone + NAD+  (cytosol)
   Genes: NQO1
   Evidence: PMID 9271353